Curated chemical-gene interactions, Comparative Toxicogenomics Database
Organism: Cavia porcellus

The compound results in increased activity of protein:
- CASP2, CASP3, CASP8, CASP9, NFKB1, RELA, SMPD1, SMPD2 (PMID 12717745)
- FOS, FOSB, JUN, JUND (PMID 18675330)
- CHPT1 (PMID 16292752)
- SOD1 (PMID 16788954)

The compound results in increased expression of protein:
- ATF2, CCND1, FOS, FOSB, FOSL1, FOSL2, JUN, JUNB, JUND, PCNA (PMID 18675330)
- TNF (PMID 12717745)

The compound results in increased phosphorylation of protein:
- MAPK1, MAPK3, MAPK8, MAPK9 (PMID 18675330)

The compound results in decreased activity of protein:
- CAT (PMID 12815614)
- CHPT1 (PMID 16292752)
- SOD3 (PMID 16788954)

The compound results in decreased expression of mRNA:
- CHPT1 (PMID 16292752)
- POMC (PMID 16289378)

The compound results in increased expression of mRNA:
- SOD1 (PMID 16788954)

Interactions in context:
- Acetylcysteine inhibits the reaction [the compound results in increased activity of CASP2 protein] (PMID 12815614)
- Acetylcysteine inhibits the reaction [the compound results in increased activity of CASP3 protein] (PMID 12815614)
- Acetylcysteine inhibits the reaction [the compound results in increased activity of CASP8 protein] (PMID 12815614)
- Acetylcysteine inhibits the reaction [the compound results in increased activity of CASP9 protein] (PMID 12815614)
- Acetylcysteine inhibits the reaction [the compound results in decreased activity of CAT protein] (PMID 12815614)
- Acetylcysteine inhibits the reaction [the compound results in increased activity of SMPD1 protein] (PMID 12815614)
- Acetylcysteine inhibits the reaction [the compound results in increased activity of SMPD2 protein] (PMID 12815614)
- Acetylcysteine inhibits the reaction [the compound results in increased expression of TNF protein] (PMID 12815614)

Compound: 2-chloroethyl ethyl sulfide (MeSH C031278)
